Pathway: menaquinone biosynthesis
Organism: Salmonella arizonae (strain ATCC BAA-731 / CDC346-86 / RSK2980)

Class: Quinol/quinone metabolism

Member: o-succinylbenzoate synthase, gene menC (SARI_00593), UniProt A9MJB9, EC 4.2.1.113
  (1R,6R)-6-hydroxy-2-succinyl-cyclohexa-2,4-diene-1-carboxylate = 2-succinylbenzoate + H2O [RHEA:10196]
  Cofactors: a divalent metal cation
  Function: Converts 2-succinyl-6-hydroxy-2,4-cyclohexadiene-1-carboxylate (SHCHC) to 2-succinylbenzoate (OSB).
  Evidence for the pathway: by sequence model
Member: 2-succinyl-5-enolpyruvyl-6-hydroxy-3-cyclohexene-1-carboxylate synthase, gene menD (SARI_00590), UniProt A9MJB6, EC 2.2.1.9
  isochorismate + 2-oxoglutarate + H(+) = 5-enolpyruvoyl-6-hydroxy-2-succinyl-cyclohex-3-ene-1-carboxylate + CO2 [RHEA:25593]
  Cofactors: Mg(2+), Mn(2+), thiamine diphosphate
  Function: Catalyzes the thiamine diphosphate-dependent decarboxylation of 2-oxoglutarate and the subsequent addition of the resulting succinic semialdehyde-thiamine pyrophosphate anion to isochorismate to yield 2-succinyl-5-enolpyruvyl-6-hydroxy-3-cyclohexene-1-carboxylate (SEPHCHC).
  Evidence for the pathway: by sequence model
Member: 2-succinyl-6-hydroxy-2,4-cyclohexadiene-1-carboxylate synthase, gene menH (SARI_00591), UniProt A9MJB7, EC 4.2.99.20
  5-enolpyruvoyl-6-hydroxy-2-succinyl-cyclohex-3-ene-1-carboxylate = (1R,6R)-6-hydroxy-2-succinyl-cyclohexa-2,4-diene-1-carboxylate + pyruvate [RHEA:25597]
  Evidence for the pathway: by sequence model

Sub-pathway: menaquinol from 1,4-dihydroxy-2-naphthoate
Step 2 of 2: Ubiquinone/menaquinone biosynthesis C-methyltransferase UbiE, gene ubiE (SARI_03687), UniProt A9MIY3, EC 2.1.1.163, 2.1.1.201
  a 2-demethylmenaquinol + S-adenosyl-L-methionine = a menaquinol + S-adenosyl-L-homocysteine + H(+) [RHEA:42640]
  a 2-methoxy-6-(all-trans-polyprenyl)benzene-1,4-diol + S-adenosyl-L-methionine = a 5-methoxy-2-methyl-3-(all-trans-polyprenyl)benzene-1,4-diol + S-adenosyl-L-homocysteine + H(+) [RHEA:28286]
  Evidence for the pathway: by sequence model
